# 4-methyleneglutamate---ammonia ligase
EC 6.3.1.7
Class: Ligases > Forming carbon-nitrogen bonds > Acid-D-ammonia (or amine) ligases (amide synthases)
Systematic name: 4-methylene-L-glutamate:ammonia ligase (AMP-forming)
Also called: 4-methyleneglutamine synthetase

Reaction
  ATP + 4-methylene-L-glutamate + NH3 = AMP + diphosphate + 4-methylene-L-glutamine

Reactions in KEGG
  ATP + 4-Methylene-L-glutamate + Ammonia <=> AMP + Diphosphate + 4-Methylene-L-glutamine (R02711)

Substrates
  ATP; 4-methylene-L-glutamate; NH3

Products
  AMP; diphosphate; 4-methylene-L-glutamine

Pathways
  C5-Branched dibasic acid metabolism (map00660)

Comment
  Glutamine can act instead of NH3, but more slowly.

History
  EC 6.3.1.7 created 1986

References
  Winter HC et al. 4-methyleneglutamine synthetase: a new amide synthetase present in germinating peanuts. Biochem Biophys Res Commun 111:484-9 (1983) PMID:6838571
